CTNNB1-TBX5-YAP1-YES1 complex
Homo sapiens, CORUM

YAP1 and TBX5 form a complex with beta-catenin. Interaction of YES1 with YAP1 and phosphorylation of YAP1 by YES1 are essential for the localization of this complex to the promoters of antiapoptotic genes (PMID: 23245941). The tyrosine kinase activity of YES1 is not required to promote the association between YAP1 and beta-catenin, however, the kinase activity of YES1 is required for the transcriptional activity of the complex (PMID: 23245941; 23303137).

Synonyms: Beta-catenin-YAP1-TBX5-YES1 complex
Functions: regulation of gene expression; regulation of cell population proliferation
Drugs: Dasatinib is a potent Src/Abl kinase inhibitor with antiproliferative activity against high-YES1-expressing cell lines (PMID: 15615512). Treatment of HCT116 cells with dasatinib inhibited the binding of the complex to target promoters, indicating that phosphorylation of YAP1 by YES1 is required for the activity of the beta-catenin-YAP1-TBX5 complex (PMID: 23245941).
Cell line: HuTu80 cells; SW480 cells
Purification: anti tag coimmunoprecipitation
Reference: PMID 23245941

Subunits (4):
- CTNNB1 (catenin beta 1): Catenin beta-1
- TBX5 (T-box transcription factor 5): T-box transcription factor TBX5
- YAP1 (Yes1 associated transcriptional regulator): Transcriptional coactivator YAP1
- YES1 (YES proto-oncogene 1, Src family tyrosine kinase): Tyrosine-protein kinase Yes
